HEXIM1: pathway-derived functional interactions
Reactome functional interaction network. Organism: Homo sapiens.

- HEXIM1 is acted on by [expression control] SMARCA4, ZNF263.